Causal activity model. Organism: Mus musculus.

1. activity of Cwh43 [PMID 34380733]
   occurs in: brain [PMID 34380733]
   is causally upstream of or within gene expression [PMID 34380733]
2. activity of Cwh43 [PMID 34380733]
   occurs in: cerebral cortex ventricular zone [PMID 34380733]
   is causally upstream of or within proteolysis [PMID 34380733]
3. activity of Cwh43 [PMID 34380733]
   occurs in: cerebrospinal fluid [PMID 34380733]
   is causally upstream of or within membrane protein ectodomain proteolysis [PMID 34380733]
4. activity of Cwh43 [PMID 34380733]
   occurs in: olfactory cortex subventricular zone [PMID 34380733]
   is causally upstream of or within proteolysis [PMID 34380733]
5. activity of Cwh43 [PMID 34380733]
   is causally upstream of or within step 6 (glycoprotein biosynthetic process) [PMID 34380733]
6. glycoprotein biosynthetic process
7. activity of Cwh43 [PMID 34380733]
   is causally upstream of or within protein targeting to membrane [PMID 34380733]
8. activity of Cwh43 [PMID 34380733]
   is causally upstream of or within protein import into nucleus [PMID 34380733]

Gene products: Cwh43

Model: Cwh43 mouse PMID:34380733